Organism: Arabidopsis thaliana
EC: 2.3.1.30

## Reactions catalysed
L-Serine + Acetyl-CoA => Coenzyme A + O-Acetylserine

Enzyme or complex: Serine acetyltransferase 4, cytosolic (SAT4, UniProt Q8W2B8)